Synthetic Methods for the Preparation of Conformationally Restricted Analogues of Nicotine
Synthetic Methods for the Preparation of Conformationally Restricted Analogues of Nicotine. Biswajit Panda, et al. Molecules. 2021 Dec;26(24):7544. PMC8706964, SF26

Synthesis of conformationally restricted nicotine analogue 27 developed in 1999 by Rapoport and co-workers []. The catalytic species involved in the synthetic pathway are indicated in blue, and the (sub)stoichiometric metal species used as additives are depicted in red.
